RHEA:30371: geosmin synthase

Enzyme classification: EC 4.1.99.16, geosmin synthase
Equation: (1E,4S,5E,7R)-germacra-1(10),5-dien-11-ol + H2O = (-)-geosmin + acetone
Left side:
- (1E,4S,5E,7R)-germacra-1(10),5-dien-11-ol: CHEBI:46734; formula C15H26O, charge 0; SMILES C/C1=C\CC[C@H](C)/C=C/[C@H](C(C)(C)O)CC1
- H2O [water]: CHEBI:15377; formula H2O, charge 0; SMILES O
Right side:
- (-)-geosmin [(−)-geosmin]: CHEBI:46702; formula C12H22O, charge 0; SMILES C[C@H]1CCC[C@@]2(C)CCCC[C@]12O
- acetone: CHEBI:15347; formula C3H6O, charge 0; SMILES CC(C)=O
Reaction SMILES (left to right): C/C1=C\CC[C@H](C)/C=C/[C@H](C(C)(C)O)CC1.[H]O[H]>>C[C@H]1CCC[C@@]2(C)CCCC[C@]12O.CC(C)=O
Status: approved, chemically balanced.
Cross-references: KEGG R09487; MetaCyc RXN-12237

Enzymes curated in Swiss-Prot (1 proteins, 1 organisms):
- Streptomyces coelicolor (strain ATCC BAA-471 / A3(2) / M145): cyc2, Germacradienol/geosmin synthase (Q9X839; experimental; PMID:12556563)

Literature: PMID:17873868, PMID:17080683, PMID:16787064
